Daunorubicin biosynthetic gene cluster (DoBISCUIT) (part 1 of 2)

Organism: Streptomyces sp.; strain C5

Genes, in cluster order
- dauI (Dauno_00220, U50973 147-1, -): putative transcriptional regulator(fragment). 4.1 transcriptional regulator
- doxA (Dauno_00210, U50973 1699-431, -): cytochrome P450. C-13 hydroxylate C-13 OH group oxidation C-14 hydroxylate; 3.3 modification reduction
  PMID 8655530: Isolation and characterization of a gene from Streptomyces sp. strain C5 that confers the ability to convert daunomycin to doxorubicin on Streptomyces lividans TK24. (J Bacteriol. , 1996) PMID 9098063: In vivo and in vitro bioconversion of epsilon-rhodomycinone glycoside to doxorubicin: functions of DauP, DauK, and DoxA. (J Bacteriol. , 1997) PMID 9864343: Purification, properties, and characterization of recombinant Streptomyces sp. strain C5 DoxA, a cytochrome P-450 catalyzing multiple steps in doxorubicin biosynthesis. (J Bacteriol. , 1999) Curator's comment: [PMID: 8655530](1996) Streptomyces sp. strain C5のdoxA同定論文。 S.lividansにおけるdoxA発現はdaunorubicin (DNR)のC-14をhydroxylateして、doxorubicin (DXR)へのin vivo生物変換をもたらす。 DoxAはDNRと13-dihydro-DNRにのみ特異的で、doxorubicin (DXR)へ変換された。 daunomycinone(DNR aglycone)、carminomycin, 13-dihydrocarminomycin, idarubicin, and aklavin は、DoxAの明らかな基質ではなかった。 -- [PMID: 9098063](1997) DoxAが 13-deoxycarminomycin → 13-dihydrocarminomycin 13-deoxy-DNR → 13-dihydro-DNR の13-hydroxylation、 そしてこれに続く 13-dihydrocarminomycin → carminomycin 13-dihydro-DNR → DNR のoxidization(dehydrogenation)を触媒することも確認している。 (DauKによる4-O-methylationでcarminomycin → daunorubicin) S.lividans TK24にrhodomycin D → DXRへ変換する能力を与えるには、doxA, dauK, and dauPで必要十分であった。 -- [PMID: 9864343](1999) Recombinant DoxAの酵素活性測定。 ・13-deoxydaunorubicinの13-hydroxylation ・13-dihydrocarminomycinと13-dihydrodaunorubicinの13-oxidation ・daunorubicinの14-hydroxylation をDoxAは触媒した。 kcat/Km値から、これらのDNR生合成後期ステップが4-O-
- dauV (Dauno_00200, U50973 2523-1696, -): putative doxorubicin biosynthesis protein. 5.2 function unknown
  PMID 8655530: Isolation and characterization of a gene from Streptomyces sp. strain C5 that confers the ability to convert daunomycin to doxorubicin on Streptomyces lividans TK24. (J Bacteriol. , 1996) Curator's comment: Streptomyces sp. strain C5のdoxA同定論文。 orfAはdoxAの上流に隣接しており、一緒に同定されている。 orfAは配列解析のみで機能は確認されていない。 id36%でStreptomyces griseus_OrfDに似ている。OrfDはputative threonine/serine kinase geneとリンクされた遺伝子によってコードされる機能不明なタンパク。 Related Reference ACC Q9ZAU2 NITE Adria_00020 PmId PMID 9864344: Doxorubicin overproduction in Streptomyces peucetius: cloning and characterization of the dnrU ketoreductase and dnrV genes and the doxA cytochrome P-450 hydroxylase gene. (J Bacteriol. , 1999) Curator's comment: Blast 2nd, id95%, 1e-144 Streptomyces peucetius_dnrV Doxorubicin biosynthesis enzyme DnrV doxAが不活化されると、RHO→13-deoxy-DNRまでしか進まない。 つまりその後の13-deoxy-DNR→13-dihydro-DNRをDoxAが担う。 dnrVが不活化されると、RHO→13-deoxy-DNRまでは進む。 そのあと、→13-dihydro-DNR→ Daunorubicin (DNR)は少しだけ進み、→ Doxorubicin (DXR)は産生されない。 このようにDnrVの動態はDoxAに似てるが少し異なる。 CYP450_DoxAが機能するためにはdoxAとdnrVが一緒に発現される必要があるようで、dnrV mutantではDoxA proteinがWBで検出されない。 しかしDnrVの正確な機能を説明することができない。 NADPH:ferredoxin oxidoreductasesと似ていないので、electron transport proteinではないみたい。
- dauU (Dauno_00010, U43704 4087-3224, -): putative oxidoreductase. 5.1 general function
  note: orf1
  PMID 8655529: Cloning, sequencing, and analysis of aklaviketone reductase from Streptomyces sp. strain C5. (J Bacteriol. , 1996) Curator's comment: Daunorubicin (DNR) 生合成PKSの上流領域にある6ORFsの同定。 orf1: Ketoreductase similar to Streptomyces antibioticus Orf4 (30%) Orf1はketoreductase候補だが、NADPH存在下でaklaviketone → aklavinoneの還元を2.9%しかできない。promoter下にorf1またはdauBを置いて過剰発現したplasmidでは、dauE(aklaviketone reductase) mutant strainを相補できない。 DNR生合成で知られたketoreductase-like functionで唯一残っているのはC-13 keto基の還元であるが、orf1がこの機能をコードするかどうかは今のところ分かっていない。→続報も出ていない Related Reference ACC Q9ZAU1 NITE Adria_00030 PmId PMID 9864344: Doxorubicin overproduction in Streptomyces peucetius: cloning and characterization of the dnrU ketoreductase and dnrV genes and the doxA cytochrome P-450 hydroxylase gene. (J Bacteriol. , 1999) Curator's comment: Blast 2nd, id95%, 1e-145 Streptomyces peucetius_dnrU Daunorubicin C-13 ketoreductase [DoBISCUIT]putative oxidoreductase dnrU破壊株の代謝産物は、wildと比べて、doxorubicin (DXR)が約3.4倍、RHOが約5.8倍に増える。 dnrX mutantではDXR産生が3倍に、RHOは検出されず。 dnrX dnrU double mutantはDXR産生で加算的な効果がある。 dnrX dnrU dnrH triple mutantは、dnrX dnrU double mutantより3.4-3.8倍多いDXRを産生。13-Deoxy-DNRも13-dihydro-DNRも産生されない。 これらのデータから完全な説明はできないが、DnrUはdaunorubicin (DNR) or DXR → anthracycline系代謝のその他の産物への経路が考えられている。 DNR → (13S)-13-dihydro-DNR ? Family/Domain FD IPR002198 Curator's comment: [IPR002198] Short-chain dehydrogenase/reductase SDR (Family) function; oxidoreductase activity
- dpsG (Dauno_00020, U43704 4338-4084, -): polyketide synthase acyl carrier protein subunit. type II PKS; 1.1 PKS
  domain order (lower case is inactive): ACP
  PMID 8655529: Cloning, sequencing, and analysis of aklaviketone reductase from Streptomyces sp. strain C5. (J Bacteriol. , 1996) PMID 9098068: Minimal Streptomyces sp. strain C5 daunorubicin polyketide biosynthesis genes required for aklanonic acid biosynthesis. (J Bacteriol. , 1997) Curator's comment: [PMID: 8655529](1996) Daunorubicin (DNR) 生合成PKSの上流領域にある6ORFsの同定。 dauA-orfG: Acyl carrier protein 配列解析のみ。 cluster内には他にACP候補なし。 --- [PMID: 9098068](1997) daunorubicin (DNR), doxorubicin (DXR)の前駆体であるaklanonic acidを異種性ホストで産生するために必要な最小遺伝子は、dpsG (ACP), dauI (regulatory activator), dpsA (KS alpha), dpsB (KS beta), dpsF (aromatase), dpsE (polyketide reductase), and dauG (putative deoxyaklanonic acid oxygenase)であるということを実証している。 dauA(g)=dpsG
- Dauno_00030 (U43704 4566-5021, +): hypothetical protein. 5.4 hypothetical protein
  note: orf2
  PMID 8655529: Cloning, sequencing, and analysis of aklaviketone reductase from Streptomyces sp. strain C5. (J Bacteriol. , 1996) Curator's comment: Daunorubicin (DNR) 生合成PKSの上流領域にある6ORFsの同定。 Orf2: Unknown function AA相同性のあるタンパクも機能不明なもの。 Related Reference ACC Q9ZAT9 NITE Adria_00050 PmId PMID 9864344: Doxorubicin overproduction in Streptomyces peucetius: cloning and characterization of the dnrU ketoreductase and dnrV genes and the doxA cytochrome P-450 hydroxylase gene. (J Bacteriol. , 1999) PMID 10631513: A two-plasmid system for the glycosylation of polyketide antibiotics: bioconversion of epsilon-rhodomycinone to rhodomycin D. (Chem Biol. , 1999) Curator's comment: Blast 2nd, id94%, 3e-68 Streptomyces peucetius_dpsH Daunorubicin biosynthesis enzyme [DoBISCUIT]hypothetical protein --- [PMID: 9864344](1999) dpsH::aphII mutantは、有意な量のRHOを蓄積したが、daunorubicin (DNR) or doxorubicin (DXR)はしなかった。(TLC and HPLC analysis) このmutantでの相補実験もしたがdpsH geneの役割についての明白な結論に到達できなかった。 dpsHはdaunosamine生合成またはRHOへのdaunosamine付着に関連する可能性あり? --- [PMID: 10631513](1999) dpsH(dnmW) geneの役割の再評価をしている。 dpsH in-frame mutantは、RHOの蓄積が増える(160-273%)が、DNR(23-34%) and DXR(10-24%)の産生もまだいくらかある。 よってdpsHは、anthracycline glycosides RHOD, DNR and DXRの形成において、重要ではあるが絶対的に必要ではない。これを受けてdpsH→dnmWへ改名している。 DiscussionにdnmQ or dnmWどちらかの欠損は厳しくdTDP-daunosamineの形成を減らす、との記述があるがdTDP-daunosamine量を測定している実験の記載はなく由来不明。 ACC Q53925 NITE Actino_00020 PmId PMID 17227452: Possible involvement of ActVI-ORFA in transcriptional regulation of actVI tailo
- dnmT (Dauno_00040, U43704 5047-6597, +): putative NDP-hexose 2,3-dehydratase. daunosamine; 2.3 modification addition of sugar moiety
  note: orf3
  PMID 8655529: Cloning, sequencing, and analysis of aklaviketone reductase from Streptomyces sp. strain C5. (J Bacteriol. , 1996) Curator's comment: Daunorubicin (DNR) 生合成PKSの上流領域にある6ORFsの同定。 Orf3: unknown function Related Reference ACC P95833 NITE Adria_00060 PmId PMID 8955419: Enhanced antibiotic production by manipulation of the Streptomyces peucetius dnrH and dnmT genes involved in doxorubicin (adriamycin) biosynthesis. (J Bacteriol. , 1996) Curator's comment: Blast 2nd, id81%, 0.0 Streptomyces peucetius_dnmT Doxorubicin biosynthesis protein DnmT [DoBISCUIT]putative NDP-hexose 2,3-dehydratase dnmT mutantsはRHOが3倍増、DNR検出されず。 dnmT(-) strainでdnmTを過剰発現すると、RHO, DNR共にwildレベルに回復。 よって、dnmTはdaunosamineの生合成かRHOへの付着に関与するか、この過程の調節に関与するかもしれない。 dnrH mutant strainsでのdnmT過剰発現は、RHOが192倍減、DNRが9.4倍増。 ACC Q9ALN6 NITE Spino_00070 PmId PMID 18345667: In vitro characterization of the enzymes involved in TDP-D-forosamine biosynthesis in the spinosyn pathway of Saccharopolyspora spinosa. (J Am Chem Soc. , 2008) Curator's comment: Blast 27th, id46%, 5e-98 Saccharopolyspora spinosa_spnO Probable NDP-hexose-2,3-dehydratase dTDP-4-keto-6-deoxy-D-glucose 2,3-dehydratase_SpnO dTDP-D-glucose, RfbB(dTDP-D-glucose→dTDP-4-keto-6-deoxy-D-glucose), and either NADH or NADPHと一緒にSpnO and SpnNをインキュベートし、NAD(P)Hの消費量をフォローしてtandem reactionを測定。SpnO or SpnNのどちらかを欠いた場合、消費が見られなかった。 dTDP-3,4-diketo-2,6-dideoxy-D-glucoseは不安定で急速にdTDP and maltolに分解してしまうため、SpnOのみの触媒効率は定量できていない。 -- SpnNはdTDP-3,4-diketo-2,6-dideoxy-D-glucose 3-k
- dauH (Dauno_00050, U43704 6604-7932, +): putative glycosyltransferase. 5.1 general function
  PMID 8655529: Cloning, sequencing, and analysis of aklaviketone reductase from Streptomyces sp. strain C5. (J Bacteriol. , 1996) Curator's comment: Daunorubicin (DNR) 生合成PKSの上流領域にある6ORFsの同定。 DauH: Glycosyltransferase similar to Streptomyces peucetius DnrS (41%) 配列解析のみ。 Streptomyces sp. strain C5でのDNR生合成におけるDauHの機能は分かっていない。 Streptomyces peucetius DnrSでも明白な証拠には欠けている。 Related Reference ACC P95834 NITE Adria_00070 PmId PMID 8955419: Enhanced antibiotic production by manipulation of the Streptomyces peucetius dnrH and dnmT genes involved in doxorubicin (adriamycin) biosynthesis. (J Bacteriol. , 1996) PMID 23885759: Nitrososynthase-triggered oxidative carbon-carbon bond cleavage in baumycin biosynthesis. (J Am Chem Soc. , 2013) Curator's comment: BLAST id92% Streptomyces peucetius_dnrH Putative baumycin biosynthesis protein [DoBISCUIT]putative glycosyltransferase --- [PMID: 8955419](1996) dnrH不活化mutantは、RHOが2.5倍減、daunorubicin (DNR)8.5倍増、doxorubicin (DXR)増。 dnrH(-) strainでdnrHを過剰発現すると、RHO, DNR産生をwildレベルに回復。 dnrH(-) strainでdnmTを過剰発現すると、RHOが192倍減、DNRが9.4倍増。 baumycinsに通常割り当てられたHPLC chromatogramは、dnrH mutant strainのchromatogramから消失。 DnrH proteinは知られたglycosyltransferasesに似ているので、このタンパクはDNR→baumycinsとして知られるpolyglycosylated formsへの変換を触媒するかもしれない。 --- [PMID: 23885759](2013) クローニング、精製したDnrHを使って実験しているが、機能解明には至っていない。 Baumycins生合成への関与が提唱されている。 ACC Q9ZGH7 NITE Pikro_00090 PmId PMID 15161264: Characterization of the glycosyltransferase activity of desVII: analysis of and implications for the biosyn
- dauE (Dauno_00060, U43704 7942-8697, +): aklaviketone C-7 ketoreductase. 3.3 modification reduction
  PMID 8655529: Cloning, sequencing, and analysis of aklaviketone reductase from Streptomyces sp. strain C5. (J Bacteriol. , 1996) Curator's comment: Daunorubicin (DNR) 生合成PKSの上流領域にある6ORFsの同定。 recombinant DauE を含んだStreptomyces lividans TK24 の抽出液は、 aklaviketone → aklavinone maggiemycin → epsilon-rhodomycinone 7-oxodaunomycinone → daunomycinone へのNADPH-specificな変換を触媒した。 これらの変換はすべてposition 7でのketo基の還元。
- dpsF (Dauno_00130, L34880 10501-9554, -): putative cyclase/dehydratase. 1st ring; 3.4 other modification
  note: ORFF; putative
  PMID 7928998: Isolation and sequence analysis of polyketide synthase genes from the daunomycin-producing Streptomyces sp. strain C5. (J Bacteriol. , 1994) PMID 9098068: Minimal Streptomyces sp. strain C5 daunorubicin polyketide biosynthesis genes required for aklanonic acid biosynthesis. (J Bacteriol. , 1997) Curator's comment: [PMID: 7928998](1994) PKS genesを含む7ORFsの同定。 DauA-OrfF: Cyclase/dehydrase actinorhodin biosynthesis bifunctional cyclase/dehydraseであるS.coelicolor ActVIIとの配列解析(id44%, dot plotもあり)に基づく。 ActVII mutantをdauA-orfF, dauB, dauA-orfEABCDの7ORFを含んだfragmentまたはdauA-orfF+dauB+dauA-orfEのfragmentで相補可能。 --- [PMID: 9098068](1997) daunorubicin (DNR), doxorubicin (DXR)の前駆体であるaklanonic acidを異種性ホストで産生するために必要な最小遺伝子は、dpsG (ACP), dauI (regulatory activator), dpsA (KS alpha), dpsB (KS beta), dpsF (aromatase), dpsE (polyketide reductase), and dauG (putative deoxyaklanonic acid oxygenase)であるということを実証している。 Related Reference ACC Q54811 NITE Adria_00240 PmId PMID 9224566: Iterative type II polyketide synthases, cyclases and ketoreductases exhibit context-dependent behavior in the biosynthesis of linear and angular decapolyketides. (Chem Biol. , 1997) Curator's comment: Blast 2nd, id94%, 1e-168 Streptomyces peucetius_dpsF Daunorubicin-doxorubicin polyketide synthase [DoBISCUIT]cyclase/dehydrase minimal PKS + KR + CYCをjadomycin, daunorubicin, tetracenomycinのgenesで構成し、そのplasmid発現株での産物を解析。 JadD, DpsFの両cyclasesはC-9で還元された10-ketidesの位置特異的なfirst-ring cyclase/dehydrasesであることが示された。
- dpsE (Dauno_00140, L34880 11319-10531, -): putative polyketide C-9 ketoreductase. 3.3 modification reduction
  note: putative
  PMID 7928998: Isolation and sequence analysis of polyketide synthase genes from the daunomycin-producing Streptomyces sp. strain C5. (J Bacteriol. , 1994) PMID 9098068: Minimal Streptomyces sp. strain C5 daunorubicin polyketide biosynthesis genes required for aklanonic acid biosynthesis. (J Bacteriol. , 1997) Curator's comment: [PMID: 7928998](1994) PKS genesを含む7ORFsの同定。 DauB: polyketide reductase dauA-orfF, dauB, dauA-orfEABCDの7ORFを含んだfragmentまたはdauA-orfF+dauB+dauA-orfEのfragmentで、polyketide reductase活性を欠損したS. galilaeus ATCC 31671の抗生物質産生を回復。 また同じfragmentで、S.coelicolor_actIII mutantも相補できている。 --- [PMID: 9098068](1997) daunorubicin (DNR), doxorubicin (DXR)の前駆体であるaklanonic acidを異種性ホストで産生するために必要な最小遺伝子は、dpsG (ACP), dauI (regulatory activator), dpsA (KS alpha), dpsB (KS beta), dpsF (aromatase), dpsE (polyketide reductase), and dauG (putative deoxyaklanonic acid oxygenase)であるということを実証している。 Related Reference ACC Q54812 NITE Adria_00250 PmId PMID 9224566: Iterative type II polyketide synthases, cyclases and ketoreductases exhibit context-dependent behavior in the biosynthesis of linear and angular decapolyketides. (Chem Biol. , 1997) Curator's comment: Blast 2nd, id90%, 1e-130 Streptomyces peucetius_dpsE Daunorubicin-doxorubicin polyketide synthase [DoBISCUIT]9-ketoreductase DpsEは、DpsFによる環化に先立って必要なC-9還元を担う、decaketideに特異的なketoreductaseであることが実験で確認されている。 minimal PKS + KR + CYCをjadomycin, daunorubicin, tetracenomycinのgenesで構成し、そのplasmid発現株での産物を解析。KRとして、dpsE, jadE, actIII を使用している。 DpsEはdecak